Coenzyme F420 biosynthesis in Phenylobacterium zucineum (strain HLK1)

Class: Cofactor biosynthesis

Member: 3-phospho-D-glycerate guanylyltransferase, gene fbiD (PHZ_c2537), UniProt B4RGP0, EC 2.7.7.106
  (2R)-3-phosphoglycerate + GTP + H(+) = 3-[(R)-glyceryl]-diphospho-5'-guanosine + diphosphate [RHEA:63440]
  Function: Guanylyltransferase that catalyzes the activation of (2R)-3-phosphoglycerate (3PG) as 3-[(R)-glyceryl]-diphospho-5'-guanosine, via the condensation of 3PG with GTP. It is involved in the biosynthesis of a derivative of the hydride carrier cofactor coenzyme F420, 3PG-F420.
  Evidence for the pathway: by sequence model
